MIBiG BGC0001605: gibberellin

Organism: Sinorhizobium fredii NGR234 (NCBI taxon 394)
Biosynthetic class: terpene
Locus: NC_000914.2, positions 358229-367346
Annotation: completeness unknown, quality questionable.

Compounds
gibberellin: C19H22O6, 346.1416 Da; SMILES CC12[C@H](C=C[C@@]3([C@@H]1[C@@H]([C@]45[C@H]3CC[C@](C4)(C(=C)C5)O)C(=O)O)OC2=O)O

Genes, in cluster order
NGR_RS31335 (WP_010875295.1; 400 aa, + strand): cytochrome P450. predicted role: biosynthetic, additional; domains p450
NGR_RS31340 (WP_010875296.1; 467 aa, + strand): cytochrome P450. predicted role: biosynthetic, additional; domains p450
NGR_RS31345 (WP_010875297.1; 102 aa, + strand): ferredoxin. predicted role: other
NGR_RS31350 (WP_010875298.1; 278 aa, + strand): SDR family oxidoreductase. predicted role: biosynthetic, additional; domain order PKS_KR
NGR_RS31355 (WP_010875299.1; 447 aa, + strand): cytochrome P450. predicted role: biosynthetic, additional; domains p450
NGR_RS31360 (WP_010875300.1; 332 aa, + strand): polyprenyl synthetase family protein. predicted role: biosynthetic, additional
NGR_RS31365 (WP_010875301.1; 516 aa, + strand): hypothetical protein
NGR_RS31370 (WP_010875302.1; 301 aa, + strand): hypothetical protein

References: PMID 27842068